Selected features and functions
Prediction of the development of islet autoantibodies through integration of environmental, genetic, and metabolic markers. Bobbie‐Jo M. Webb‐Robertson, et al. J Diabetes. 2021 Feb;13(2):143-153. PMC7818425, FIGURE 6

Overview of the selected features and functions. (A) List of single nucleotide polymorphisms (SNPs) and their respective genes. (B‐D) Features belonging to the lipid oxidation pathway (B), phospholipase A2 (C) and pentose metabolism (D). The metabolites in gray were not selected as features but were added to the figures merely to complete the pathways

Automatic matches of the figure's words to Homo sapiens gene names (unchecked): GLIS3, PHTF1, TAB2, SUMO4, PTPN22, IL10, CTSH, IL2RA, IL7R, SKAP2
